Pathway: 1-deoxy-D-xylulose 5-phosphate biosynthesis
Organism: Chlamydia pneumoniae (Chlamydophila pneumoniae)

Class: Metabolic intermediate biosynthesis

Sub-pathway: 1-deoxy-D-xylulose 5-phosphate from D-glyceraldehyde 3-phosphate and pyruvate
Step 1 of 1: 1-deoxy-D-xylulose-5-phosphate synthase, gene dxs (CPn_1060), UniProt Q9Z6J9, EC 2.2.1.7
  D-glyceraldehyde 3-phosphate + pyruvate + H(+) = 1-deoxy-D-xylulose 5-phosphate + CO2 [RHEA:12605]
  Cofactors: Mg(2+), thiamine diphosphate
  Evidence for the pathway: by sequence model
